FOXH1 (forkhead box H1)
Homo sapiens, OmniPath curated transcription factor targets

Targets, with the resources that list them (2):
- CTCF (CCCTC-binding factor): CollecTRI, DoRothEA, TRRUST; PMID 19956589
- AR (androgen receptor): CollecTRI, DoRothEA, TRRUST; PMID 16120611
